FMN biosynthesis in Methanobrevibacter smithii (strain ATCC 35061 / DSM 861 / OCM 144 / PS)

Class: Cofactor biosynthesis

Sub-pathway: FMN from riboflavin (CTP route)
Step 1 of 1: Riboflavin kinase, gene ribK (Msm_1257), UniProt A5UMN4, EC 2.7.1.161
  riboflavin + CTP = CDP + FMN + H(+) [RHEA:25021]
  Cofactors: Mg(2+)
  Evidence for the pathway: by sequence model
